methyl jasmonate
Culex quinquefasciatus, Comparative Toxicogenomics Database, MeSH C072239

Interactions in context:
- methyl jasmonate results in increased activity of [OR136 protein binds to ORCO protein] (PMID 25349401)
